RPS27P25 (Homo sapiens): relations recorded in Comparative Toxicogenomics Database

RPS27P25 is affected by ethylparaben [PMID 37690743].